A schematic representation of the steroid metabolic pathway in the patient’s ACC tissue
Adrenocortical carcinoma characterized by gynecomastia: A case report. Takako Takeuchi, et al. Clin Pediatr Endocrinol. 2018;27(1):9-18. PMC5792817, F5

A schematic representation of the steroid metabolic pathway in the patient’s ACC tissue. According to laboratory data and the urine steroid profile generated on admission, activity of 17α-hydroxylase (converted P5 to DHEA through 17α-OHP5), 3β-hydroxysteroid dehydrogenase (converted P5 to P4), and aromatase (converted DHEA and testosterone to estradiol) is mainly accelerated. StAR: Steroidogenic acute regulatory protein, SULT2A1: Sulfotransferase family 2A member 1.

Automatic matches of the figure's words to Homo sapiens gene names (unchecked): SULT2A1, STAR, PSEN2, CYP19A1, ABCD1
